Relations of Homo sapiens SLC41A3 in Comparative Toxicogenomics Database, through Pathway Commons
Pathway Commons computed the links between genes from records about chemicals. Many just mean that two genes share a chemical or a treatment in the cited papers.

SLC41A3 has its expression controlled by INS [PMID 28628672].
SLC41A3 is affected by 3-isobutyl-1-methyl-7H-xanthine [PMID 28628672]; 4,4'-sulfonyldiphenol [PMID 28628672]; Arsenic Trioxide [PMID 20458559]; FR900359 [PMID 37730182]; Resveratrol [PMID 19371625]; aflatoxin B1 [PMID 19770486, 22100608, 27153756]; all-trans-retinoic acid [PMID 23724009]; aristolochic acid A [PMID 33212167]; benzo[a]pyrene [PMID 27901495, 30157460]; bisphenol F [PMID 28628672]; caffeine [PMID 35688186]; cyclosporin A [PMID 27989131]; dexamethasone [PMID 28628672]; indometacin [PMID 28628672]; valproic acid [PMID 23179753]; zearalenone [PMID 19371625].